2-hydroxypenta-2,4-dienoate degradation

Organisms with evidence: Acidovorax sp. JS42, Bordetella sp. 10d, Burkholderia cepacia, Comamonas sp. JS765, Escherichia coli K-12 substr. MG1655, Pseudomonas putida, Pseudomonas putida F1, Pseudomonas putida mt-2, Pseudomonas sp. CF600, Ralstonia pickettii
Source: MetaCyc

Reactions in order:
1. (2Z)-2-hydroxypenta-2,4-dienoate + H2O => (S)-4-hydroxy-2-oxopentanoate (EC 4.2.1.80; 2-OXOPENT-4-ENOATE-HYDRATASE-RXN)
   enzyme: 2-oxopent-4-enoate hydratase, gene not recorded
   enzyme: 2-oxopent-4-enoate hydratase [Pseudomonas putida], encoded by xylJ (P23107), cmtF, todG
   enzyme: 2-oxopent-4-enoate hydratase [Escherichia coli], encoded by mhpD (b0350); cofactors: Mn2+; inhibited by oxalate; located in cytosol
   enzyme: 2-oxopent-4-enoate hydratase [Comamonas testosteroni], encoded by cnbE (Q38M38)
   enzyme: 2-oxopent-4-enoate hydratase, gene not recorded; cofactors: Mg2+; inhibited by Hg2+
   enzyme: 2-oxopent-4-enoate hydratase [Bordetella sp. 10d], encoded by ahdF
2. (S)-4-hydroxy-2-oxopentanoate <=> acetaldehyde + pyruvate (EC 4.1.3.39; MHPELY-RXN)
   enzyme: 4-hydroxy-2-oxovalerate aldolase, gene not recorded
   enzyme: 4-hydroxy-2-oxovalerate aldolase [Pseudomonas putida], encoded by todH (Pput_2873), xylK (P51019), cmtG
   enzyme: 4-hydroxy-2-oxovalerate aldolase [Pseudomonas sp. CF600], encoded by dmpG (P51016); activated by Mn2+ (allosteric); inhibited by Zn2+ (allosteric), NADH
   enzyme: 4-hydroxy-2-oxovalerate aldolase [Escherichia coli], encoded by mhpE (b0352); located in cytosol
3. acetaldehyde + coenzyme A + NAD+ <=> acetyl-CoA + NADH + H+ (EC 1.2.1.10; ACETALD-DEHYDROG-RXN)
   enzyme: acylating aldehyde dehydrogenase [Pseudomonas putida], encoded by todI (Q51949)
   enzyme: acetaldehyde dehydrogenase [Clostridium acetobutylicum], encoded by adhE (CA_P0162)
   enzyme: acetaldehyde dehydrogenase [Escherichia coli], encoded by adhE (b1241); cofactors: Fe2+; activated by a thiol, 3-pyridinecarboxaldehyde adenine dinucleotide, NAD+; inhibited by AMP (competitive), guaiacol, ADP-D-ribose, benzaldehyde (competitive), AMP; located in cytosol
   enzyme: acetaldehyde dehydrogenase (acetylating) [Salmonella enterica], encoded by eutE (STM2463)
   enzyme: acetaldehyde dehydrogenase (acetylating) [Escherichia coli], encoded by mhpF (b0351); inhibited by acetaldehyde (competitive); located in cytosol
   enzyme: acetaldehyde dehydrogenase [Chlamydomonas reinhardtii], encoded by ADH1 (A8JI07); located in chloroplast
   enzyme: acetaldehyde dehydrogenase [Escherichia coli], encoded by eutE (b2455); located in cytosol
   enzyme: acetaldehyde dehydrogenase, gene not recorded
   enzyme: aldehyde dehydrogenase, gene not recorded
   enzyme: acetaldehyde dehydrogenase (acylating) [Pseudomonas sp. CF600], encoded by dmpF (Q52060)
   enzyme: acetaldehyde dehydrogenase (acetylating) [Bilophila wadsworthia], encoded by adhE (HMPREF0179_00640)
   enzyme: acetaldehyde dehydrogenase [Pseudomonas putida], encoded by cmtH

Genes (18): xylJ, mhpD, cnbE, cmtF, todG, ahdF, todH, dmpG, xylK, mhpE, cmtG, todI, adhE, eutE, mhpF, ADH1, dmpF, cmtH

Identifier: PWY-5162
Synonyms: 2-hydroxypenta-2,4-dienoate degradation,2-oxopent-4-enoate degradation,2-ketopentenoate degradation,2-oxopentenoate degradation; (2Z)-2-hydroxypenta-2,4-dienoate degradation
Pathway class: Carboxylic Acid Degradation
Part of: 3-phenylpropanoate and 3-(3-hydroxyphenyl)propanoate degradation; superpathway of aromatic compound degradation via 3-oxoadipate; toluene degradation IV (aerobic) (via catechol); toluene degradation V (aerobic) (via toluene-cis-diol); toluene degradation I (aerobic) (via o-cresol); superpathway of aerobic toluene degradation; p-cymene degradation; p-cumate degradation; catechol degradation I (meta-cleavage pathway); catechol degradation II (meta-cleavage pathway); meta cleavage pathway of aromatic compounds; L-tryptophan degradation IX; L-tryptophan degradation XII (Geobacillus); superpathway of aromatic compound degradation via 2-hydroxypentadienoate; naphthalene degradation to acetyl-CoA; mandelate degradation to acetyl-CoA
Linked pathways: (2Z)-2-hydroxypenta-2,4-dienoate -> 3-phenylpropanoate and 3-(3-hydroxyphenyl)propanoate degradation to 2-hydroxypentadienoate; acetyl-CoA -> TCA cycle I (prokaryotic)
Expected taxonomic range: Pseudomonadota
References: PMID 9611813, 2681159, 15246534, 10633088, 7496535

Summary:
2-oxopent-4-enoate is a common intermediate in the aerobic degradation of many aromatic compounds, including catechol, toluene, naphthalene and dibenzofuran.

The degradation pathway depicted here has been described in several organisms, including Escherichia coli K-12. The genes encoding the enzymes of this pathway are often found on plasmids, such as naphthalene catabolic plasmids (pWW60-22 [PMID 7496535] and pND6-1 [PMID 15246534]), nitrobenzene catabolic plasmids (pNB1 and pNB2, [PMID 10633088]) and toluene catabolic plasmids (TOL) such as pWW102 [PMID 9611813].

In this pathway 2-oxopent-4-enoate is hydrolyzed to 4-hydroxy-2-oxopentanoate by the enzyme 2-oxopent-4-enoate hydratase. 4-hydroxy-2-oxopentanoate is broken into pyruvate and acetaldehyde, which is then converted to acetyl-CoA by acetaldehyde dehydrogenase [PMID 2681159, 7496535].
